5,6-dichloro-1-ethyl-1,3-dihydro-2H-benzimidazol-2-one
Homo sapiens, Comparative Toxicogenomics Database, MeSH C507351

5,6-dichloro-1-ethyl-1,3-dihydro-2H-benzimidazol-2-one results in increased activity of protein:
- KCNN3 (PMID 17486140)
